Possible Homo sapiens genes, matched automatically to the figure's text: BDNF, SEMA3A, IGF1, WNT5A, CDH2, LYN, CDC42, TIAM1, RHOA, PAK1, NUMB, RHO

Caption: Positive and negative feedback signals for neuronal polarization. (A) Overview of positive (red arrows) and negative (blue arrows) feedback signaling that is responsible for neuronal polarization. Neurotrophins, TGF-β, Wnt5A, and TAG1 activate the Rac1/PI3-kinase/PIP3/Cdc42/Par complex/RacGEFs (STEF/Tiam) pathway that acts as a positive feedback loop underlying axon specification and MP-to-BP transition (red arrows). Neurotrophins induce Ras activation and thereby activate PI3-kinase. Ras also activates ERK1/2 through Raf/MEK pathway, and ERK1/2 regulates the selective transport of the Par complex to the nascent axon. TGF-β induces the phosphorylation of Par6, which is required for axon formation. Wnt5A activates aPKC through Dvl and promotes axon specification. TAG1 induces Rac1 activation through the Src family kinase Lyn. Rac1 regulates actin polymerization through PAK1-mediated phosphorylation of Shootin 1 and the Sra-1/WAVE complex during neuronal polarization. Rac1/PI3-kinase/PIP3/Cdc42/Par complex/RacGEFs (STEF/Tiam) pathway also activates CRMP-2 through Akt/GSK-3β pathway. CRMP-2 modulates microtubule stabilization, endocytosis, selective transport and actin filament dynamics through its binding to tubulin, Numb, the kinesin light chain subunit of kinesin-1, and Sra-1. Neurotrophins activate cAMP/PKA/LKB1/SAD-A/B kinases pathway, which regulates microtubule dynamics through the phosphorylation of Tau. Neurotrophins also induce Ca2+/CaMKK/CaMKI/GEF-H1/RhoA/Rho-kinase pathway that acts as a negative feedback signaling for preventing multiple axonal formation (blue arrows). N-cadherin activates RhoA/Rho-kinase. Rho-kinase maintains RhoA activation through inactivation of p190RhoGAP. Rho-kinase regulates actin filament dynamics and microtubule stabilization through MLC, LIM-kinase, and CRMP-2. Rho-kinase can inactivate Rac1 through the disruption of the Par complex and inactivation of Rac GEF (STEF). Semaphorin3A (Sema3A) suppresses axon formation through cGMP/PKG pathway. (B) In unpolarized neurons, the positive, and negative feedback signals are balanced in all minor neurites (red and blue arrows). When the balance is upset by the local amplification of neurotrophins, the Rac1/PI3-kinase/PIP3/Cdc42/Par complex/RacGEFs pathway is continuously activated within one minor neurite and thereby induces axon specification and elongation (red arrows). Concurrently, the long-range Ca2+ waves are propagated from the nascent axon to the cell body. The Ca2+ waves activate the CaMKI/GEF-H1/RhoA/Rho-kinase pathway, which represses the positive feedback loop in all minor neurites to prevent the formation of multiple axons and determine dendritic specification (blue arrows).
Paper: Neuronal Polarity: Positive and Negative Feedback Signals. Tetsuya Takano, et al. Front Cell Dev Biol. 2019;7:69. PMC6491837, F2
Pathway figure: Positive and negative feedback signals for neuronal polarization
